# CPAP-STIL complex
Organism: Mus musculus
Complex Portal accession: CPX-1297

A protein complex that is required for centriole biogenesis and duplication. During procentriole formation during G1/S transition, Plk4 (Q64702) activates STIL by phosphorylating its STAN domain, then activated Stil loads Sass6 and Cenpj (CPAP) to the base of the procentriole to initiate procentriole assembly. Together with Cep135 (Q6P5D4), Cenpj and Sass6 form the central scaffolding of the 9-fold symmetry of the procentriole. In the assembled centriole 9 homodimers of Sass6 form the central waggon wheel while Cep135 and Cenpj connect Sass6 to the microtubules. Lack of the complex or any of its subunits leads to a loss of centriole formation or spindle formation while overexpression leads to overly long centrioles. Patients with autosomal recessive primary microcephaly often present with aberrant spindle positioning in progenitor cells during brain development and mutations in Cenpj or Stil.

Properties: Cenpj (CPAP) contains a conserved C-terminal TCP domain (called G-box) which interacts with the highly conserved, proline-rich, CR2 motif of Stil in the process of procentriole growth. All three subunits form homodimers in vitro but the likely stoichometry for this complex is Cenpj:Sass6:Stil 1:2:1. Cenpj E1241 is crucial for the binding to Stil. Stil may bind both, Sass6 and Cenpj, but evidence is currently missing.

Gene Ontology: procentriole replication complex (GO:0120099); positive regulation of spindle assembly (GO:1905832); regulation of mitotic spindle organization (GO:0060236); cytoplasm (GO:0005737); positive regulation of centriole replication (GO:0046601); microtubule binding (GO:0008017); positive regulation of G1/S transition of mitotic cell cycle (GO:1900087)

Components:
Cpap (Centrosomal P4.1-associated protein, UniProt Q569L8)
Stil (SCL-interrupting locus protein homolog, UniProt Q60988)
Sass6 (Spindle assembly abnormal protein 6 homolog, UniProt Q80UK7)

Evidence: biological system reconstruction evidence based on orthology evidence used in manual assertion (ECO:0005544)
References: PMID 24052813